Pathway: gluconeogenesis
Organism: Blochmanniella floridana

Class: Carbohydrate biosynthesis

Member: Glucose-6-phosphate isomerase, gene pgi (Bfl629), UniProt Q7VRI4, EC 5.3.1.9
  alpha-D-glucose 6-phosphate = beta-D-fructose 6-phosphate [RHEA:11816]
  Location: Cytoplasm
  Evidence for the pathway: by sequence model
Member: Triosephosphate isomerase, gene tpiA (Bfl601), UniProt Q7VRL0, EC 5.3.1.1
  D-glyceraldehyde 3-phosphate = dihydroxyacetone phosphate [RHEA:18585]
  Location: Cytoplasm
  Function: Involved in the gluconeogenesis. Catalyzes stereospecifically the conversion of dihydroxyacetone phosphate (DHAP) to D-glyceraldehyde-3-phosphate (G3P).
  Evidence for the pathway: by sequence model
